Biosynthesis of angustmycin A, angustmycin C in Streptomyces angustmyceticus

Organism: Streptomyces angustmyceticus (NCBI taxon 285578)
Biosynthetic class: saccharide; other
Locus: BLAG01000004.1, positions 872452-878589. Evidence linking the locus to the compound: Heterologous expression
Annotation: completeness unknown, quality questionable.

Compounds
angustmycin A: SMILES C=C1O[C@@](CO)(N2C=NC3=C(N)N=CN=C32)[C@H](O)[C@@H]1O; database ids npatlas:NPA033066
angustmycin C: SMILES NC1=C2N=CN([C@]3(CO)O[C@H](CO)[C@@H](O)[C@H]3O)C2=NC=N1; database ids npatlas:NPA033067

Genes, in cluster order
ahcY_1 (San01_08840, GES28397.1; 423 aa, - strand): adenosylhomocysteinase. predicted role: biosynthetic, additional; domains 2-Hacid_dh_C
San01_08850 (GES28398.1; 178 aa, - strand): adenine phosphoribosyltransferase
rpe_1 (San01_08860, GES28399.1; 239 aa, - strand): ribulose-phosphate 3-epimerase
prsA (San01_08870, GES28400.1; 359 aa, - strand): ribose-phosphate pyrophosphokinase
San01_08880 (GES28401.1; 224 aa, - strand): hypothetical protein
San01_08890 (GES28402.1; 193 aa, - strand): cytokinin riboside 5'-monophosphate phosphoribohydrolase
San01_08900 (GES28403.1; 311 aa, + strand): LacI family transcriptional regulator. predicted role: regulatory

References: PMID 34404922